sesamin methylene transferase
KEGG ortholog K22578
Symbol: sesA
EC: 2.1.5.1

[Reactions catalysed]
* Sesamin + Tetrahydrofolate <=> (+)-Demethylpiperitol + 5,10-Methylenetetrahydrofolate (R11955)
* (+)-Demethylpiperitol + Tetrahydrofolate <=> (+)-Didemethylpinoresinol + 5,10-Methylenetetrahydrofolate (R11956)
